Pathway figure: Proteins of the sarcomere, cytoskeleton, sarcolemma, and ECM of muscle, which are connected
Paper: Sarcoglycan, the heart, and skeletal muscles: new treatment, old drug?. Jeffrey A.  Towbin , et al. J Clin Invest. 2001 Jan 15;107(2):153-154. PMC199185, F1
Automatic matches of the figure's words to Homo sapiens gene names (unchecked): SGCA, SGCB, SGCD, SGCE, SGCZ, NOS1, LONP1, TNNC1, TNNC2, TNNI1, TNNI2, TNNI3, TNNT1, TNNT2, TNNT3, MUC2, CSRP3, MARCKSL1, ACTA1, ACTA2, ACTB, ACTC1, ACTG1, ACTG2

Caption: Proteins of the sarcomere, cytoskeleton, sarcolemma, and ECM of muscle, which are connected. Mutations in δ-sarcoglycan, dystrophin, actin, desmin, and lamin A/C are known to cause DCM. All of these genes also cause forms of skeletal myopathy when mutated. Mutations in any of the genes illustrated could potentially cause DCM and/or skeletal myopathy, forming the basis of the “final common pathway.” Signaling pathways (such as nNos) interacting with these proteins are likely to modify the phenotype.
